Curated chemical-gene interactions, Comparative Toxicogenomics Database
Organism: Homo sapiens

The compound results in increased activity of protein:
- CYP1A1, CYP1A2 (PMID 10813365)
- ABCB1 (PMID 18433974)
- CYP19A1 (PMID 16996190)
- NFE2L2 (PMID 20143881)
- NR1I2 (PMID 16565514)

The compound results in decreased expression of mRNA:
- CCNA2 (PMID 23084262)

The compound results in increased expression of mRNA:
- CYP3A4 (PMID 16565514)

The compound results in decreased activity of protein:
- DIO1 (PMID 29228274)

Interactions in context:
- ABCB1 protein affects the reaction [the compound results in increased susceptibility to Paclitaxel] (PMID 18433974)
- the compound inhibits the reaction [[6-fluorotestosterone co-treated with Norgestrel] binds to and results in increased activity of AR protein] (PMID 33049310)
- [CYP1A1 protein co-treated with CYP2B6 protein co-treated with CYP2C19 protein] results in decreased susceptibility to the compound (PMID 16608219)
- [CYP1A1 protein co-treated with CYP2B6 protein co-treated with CYP2C19 protein] results in decreased susceptibility to [norflurazone co-treated with the compound co-treated with Atrazine] (PMID 16608219)
- CYP2B6 protein results in increased degradation of and results in decreased susceptibility to the compound (PMID 16277416)
- CYP2B6 protein results in increased metabolism of and results in decreased susceptibility to the compound (PMID 15853388)
- CYP2B6 protein results in increased metabolism of the compound (PMID 11133395)
- CYP3A4 protein results in increased metabolism of the compound (PMID 11133395)
- the compound binds to and results in increased activity of ESR1 protein (PMID 33049310)
- the compound binds to and results in increased activity of ESR2 protein (PMID 33049310)
- [Herbicides results in increased abundance of the compound] which affects the methylation of HNRNPH1 gene (PMID 34516295)
- [Herbicides results in increased abundance of the compound] which affects the methylation of LINC00538 gene (PMID 34516295)
- the compound binds to and results in increased activity of NR1I2 protein (PMID 21115097, 33049310)
- [Herbicides results in increased abundance of the compound] which affects the methylation of ODF2 gene (PMID 34516295)
- the compound binds to and results in increased activity of PPARG protein (PMID 33049310)
- [Herbicides results in increased abundance of the compound] which affects the methylation of RPP21 gene (PMID 34516295)
- [Herbicides results in increased abundance of the compound] which affects the methylation of SNTG2 gene (PMID 34516295)

Effects on cell and tissue processes:
- the compound results in decreased cell population proliferation, in Hep G2 Cells (PMID 23084262)
- the compound affects DNA methylation on cytosine within a CG sequence, in Blood Cells (PMID 34516295)
- the compound results in decreased head development, in Head (PMID 21367690)
- the compound affects telomere maintenance, in Mouth Mucosa (PMID 23774483)

Compound: metolachlor (MeSH C051786)
